Pathway: dUMP biosynthesis
Organism: Persephonella marina (strain DSM 14350 / EX-H1)

Class: Pyrimidine metabolism

Sub-pathway: dUMP from dCTP
Step 1 of 1: dCTP deaminase, dUMP-forming, gene dcd (PERMA_1644), UniProt C0QRW3, EC 3.5.4.30
  dCTP + 2 H2O = dUMP + NH4(+) + diphosphate [RHEA:19205]
  Evidence for the pathway: by sequence model
